# C1y-C1y:O2b+*-*+O2b:C1y+O2x-C1y+O2x
KEGG reaction class RC02954 (atom-type changes at the reaction centre, the different atoms and the matched atoms)

## Substrate-product pairs
UDP-L-Ara4FN / Undecaprenyl phosphate alpha-L-Ara4FN

## Reactions
UDP-L-Ara4FN + di-trans,poly-cis-Undecaprenyl phosphate <=> Undecaprenyl phosphate alpha-L-Ara4FN + UDP (R07661)

## Pathways
Biosynthesis of various nucleotide sugars (rn00541)
Metabolic pathways (rn01100)

## Orthologs
undecaprenyl-phosphate 4-deoxy-4-formamido-L-arabinose transferase [EC:2.4.2.53] (K10012)
